PIP5K1B
Organism: Homo sapiens
Identifier: O14986
Protein name: Phosphatidylinositol 4-phosphate 5-kinase type-1 beta

Regulation collected from pathway and interaction resources:
RAC1 (Ras-related C3 botulinum toxin substrate 1) activates PIP5K1B [ACSN, Wang; PMID 10679324, 11152757, 12480336, 14681219, 16212495]
BTK (Tyrosine-protein kinase BTK) acts on PIP5K1B [HPRD, NetPath, PhosphoPoint, SPIKE, Wang; PMID 14614850, 15046600]
PPP1CA (Serine/threonine-protein phosphatase PP1-alpha catalytic subunit) acts on PIP5K1B [Kinexus; PMID 11087761]
PRKACA (cAMP-dependent protein kinase catalytic subunit alpha) acts on PIP5K1B [Kinexus; PMID 11087761]
PRKCA (Protein kinase C alpha type) inhibits PIP5K1B [SIGNOR, iPTMnet; PMID 23909401]
SYK (Tyrosine-protein kinase SYK) inhibits PIP5K1B [PhosphoSite, SIGNOR, iPTMnet; PMID 19553680]
Signalling regulators without a cited paper, each activates PIP5K1B: ARF6, PLXND1, RAC2, RHOA, ROCK1, ROCK2, SEMA3E [Wang]
FOXP3 (Forkhead box protein P3) regulates transcription of PIP5K1B [HTRIdb; PMID 20554955]
Phosphorylation at Tyr105 by SYK [PhosphoSite, SIGNOR; PMID 19553680]
Phosphorylation at Ser214 by PPP1CA [KEA; PMID 11087761]; PRKACA [KEA; PMID 11087761]
Phosphorylation at Ser413 by PRKCA [SIGNOR; PMID 23909401]

Intercellular roles and location: intracellular, plasma membrane, receptor
NetPath pathways: B cell receptor (BCR); Wnt